Text mining of the figure suggests these Homo sapiens genes: PLXNA3, NONO

Caption: Hydrogenophaga b174 cell diagram representing selected catabolic and energy conservation pathways active during the study. This reconstruction is a composite of pathways that were active at any measured point during the 20-day study. Genes that were not expressed, or for which the gene was not identified in the metagenome and therefore no expression level could be assigned, are represented in the diagram as white and black, respectively. Protein complexes (e.g., ETC and hydrogenases) are represented in the diagram with a color gradient if not all subunit genes were expressed. Denitrification: 1, nitrate/nitrite transporters (narK1K2); 2, nitrate reductase (narGH); 3, nitrite reductase (nirS); 4, nitric oxide reductase (norB); 5, nitrous oxide reductase (nosZ); 6, assimilatory nitrate reductase (nasAB); 7, assimilatory nitrite reductase (nirB); 8, anaerobic nitric oxide reductase flavoredoxin (norV); Amino acid degradation: 9, amino acid transporters; 10, arginine deiminase; 11, ornithine carbamoyltransferase; 12, carbamate kinase; 13, arginine decarboxylase; 14, agmatinase; 15, arginase; 16, urease (ureABC); 17, ornithine cyclodeaminase; 18, bifunctional proline dehydrogenase/L-glutamate gamma-semialdehyde dehydrogenase; 19, histidine ammonia-lyase; 20, urocanase; 21 imidazolonepropionase; 22, formimidoylglutamase; 23, glutamate dehydrogenase; 24, aspartate aminotransferase; β-oxidation: 25, Fatty acid transporters; 26, acyl-CoA dehydrogenase; 27, enoyl-CoA hydratase; 28, 3-hydroxyacyl-CoA dehydrogenase; 29; acetyl-CoA acetyltransferase (thiolase); Plant biomass degradation: 30, sugar transporters; 31, xylose isomerase; 32, xylulokinase; 33, tannase and feruloyl esterase; 34, feruloyl-CoA synthase; 35, vanillin synthase /trans-feruloyl-CoA hydratase; 36, vanillin dehydrogenase; 37, pyrogallol hydroxytransferase large subunit; 38, gallate dioxygenase; 39, 2-pyrone-4,6-dicarboxylate hydrolase; 40, 4-oxalomesaconate hydratase; 41, 4-carboxy-4-hydroxy-2-oxoadipate aldolase/oxaloacetate decarboxylase; Glycolysis: 42, glucokinase; 43, glucose-6-phosphate isomerase; 44, 6-phosphofructokinase; 45, fructose-1,6-bisphosphate aldolase; 46, triose-phosphate isomerase; 47, type I glyceraldehyde-3-phosphate dehydrogenase; 48, phosphoglycerate kinase; 49, phosphoglycerate mutase; 50, enolase; 51, pyruvate kinase; Entner-Doudoroff Pathway: 52, glucose-6-phosphate dehydrogenase; 53, 6-phosphogluconolactonase; 54, phosphogluconate dehydratase; 55, 2-keto-3-deoxy-6-phosphogluconate aldolase; TCA Cycle: 56, pyruvate dehydrogenase (acetyl-transferring) (aceE); 57, citrate (Si)-synthase (gltA); 58, aconitate hydratase (acnAB); 59, isocitrate dehydrogenase (NADP+) (icdA); 60, 2-oxoglutarate dehydrogenase subunit E1 (sucA); 61, succinate-CoA ligase subunit, beta (sucCD); 62, succinate dehydrogenase flavoprotein subunit (sdhABCD); 63, fumarate hydratase (fumCA); 64, malate dehydrogenase (mdh); CBB Cycle: 65, bicarbonate transporters; 66, ribulose-1,5-bisphosphate carboxylase/oxygenase (RubisCO) (rbcLSQO); 67, phosphoglycerate kinase; 68, glyceraldehyde-3-phosphate dehydrogenase; 69, triose-phosphate isomerase; 70, fructose-bisphosphate aldolase; 71, fructose-1,6-bisphosphatase class 1; 72, transketolase; 73, ribulose-phosphate 3-epimerase; 74, phosphoribulokinase; 75, “aerobic” carbon monoxide dehydrogenase (coxLSM); S oxidation: 76, S-compound transporters; 77, rhodanese; 78, sulfite dehydrogenase; 79, S oxidation genes (soxCD, cytochrome c552, cytochrome c551, soxYZAXBR); H2oxidation: 80, [NiFe] hydrogenase (hupLU) and accessory/maturation proteins; electron transport chain (ETC)/oxidative phosphorylation: 81, ETC complex I—NADH:ubiquinone oxidoreductase (nuoABCDEFGHIJKLMN); 82, ETC complex II—succinate dehydrogenase (sdhCD, sdhAB); 83, ETC complex III—cytochrome bc1-type ubiquinol oxidoreductase (petAB); 84, ETC complex IV—cbb3-type cytochrome c oxidase (ccoPQON); 85, ETC complex V—ATP synthase (atpCDIBEFHAG).
Paper: Metatranscriptomic Analysis Reveals Unexpectedly Diverse Microbial Metabolism in a Biogeochemical Hot Spot in an Alluvial Aquifer. Talia N. M. Jewell, et al. Front Microbiol. 2017;8:40. PMC5264521, F4
Pathway figure: Hydrogenophaga b174 cell diagram representing selected catabolic and energy conservation pathways active during the study
